Phenylpropanoid biosynthesis (pathway)

ModelSEED model template for microbial. Each reaction is followed by the functional roles that bring it into a model.

L-Tyrosine <=> NH3 + 4-Coumarate (rxn00530; conditional)
H+ + 4-Coumarate <=> CO2 + 4-Vinylphenol (rxn02118; conditional)
NADPH + H+ + 4-Coumaroyl-CoA <=> NADP + CoA + p-Coumaraldehyde (rxn01181; conditional)
NADPH + H+ + p-Coumaraldehyde <=> NADP + p-Coumaryl alcohol (rxn02814; conditional)
  requires: cinnamyl-alcohol dehydrogenase (EC 1.1.1.195)
UDP-glucose + p-Coumaryl alcohol <=> UDP + H+ + p-Coumaryl alcohol 4-O-glucoside (rxn02815; conditional)
NADP + CoA + Caffeyl aldehyde <=> NADPH + H+ + Caffeoyl-CoA (rxn01425; conditional)
ATP + CoA + Caffeate <=> PPi + AMP + Caffeoyl-CoA (rxn01427; conditional)
ATP + CoA + (E)-Cinnamate <=> PPi + AMP + Cinnamoyl-CoA (rxn01613; conditional)
NADP + CoA + Cinnamaldehyde <=> NADPH + H+ + Cinnamoyl-CoA (rxn01815; conditional)
H2O + Sinapine <=> H+ + Choline + Sinapate (rxn01714; conditional)
ATP + CoA + Sinapate <=> PPi + AMP + Sinapoyl-CoA (rxn01590; conditional)
NADPH + H+ + Sinapoyl-CoA <=> NADP + CoA + Sinapaldehyde (rxn01589; conditional)
NADPH + H+ + Sinapaldehyde <=> NADP + Sinapyl alcohol (rxn02758; conditional)
  requires: cinnamyl-alcohol dehydrogenase (EC 1.1.1.195)
H2O + Syringin <=> D-Glucose + Sinapyl alcohol (rxn02574; conditional)
  requires: coniferin beta-glucosidase (EC 3.2.1.126)
O2 + Caffeate <=> 2 H+ + 3-(2-Carboxyethenyl)-cis,cis-muconate (rxn02413; conditional)
  requires: caffeate 3,4-dioxygenase (EC 1.13.11.22)
S-Adenosyl-L-methionine + Caffeate <=> S-Adenosyl-homocysteine + H+ + Ferulate (rxn02414; conditional)
ATP + CoA + Ferulate <=> PPi + AMP + Feruloyl-CoA (rxn01571; conditional)
NADP + CoA + Ferulaldehyde <=> NADPH + H+ + Feruloyl-CoA (rxn01570; conditional)
H+ + Caffeate <=> CO2 + 3,4-Dihydroxystyrene (rxn02415; conditional)
UDP-glucose + Scopoletin <=> UDP + H+ + Scopolin (rxn02568; conditional)
UDP-glucose + trans-2-Hydroxycinnamate <=> UDP + H+ + beta-D-Glucosyl-2-coumarate (rxn02634; conditional)
beta-D-Glucosyl-2-coumarate <=> beta-D-Glucosyl-2-coumarinate (rxn03203; conditional)
H+ + 2-Coumarinate <=> H2O + Rattex (rxn03403; gapfilling)
H2O + beta-D-Glucosyl-2-coumarinate <=> D-Glucose + 2-Coumarinate (rxn03402; conditional)
NADPH + H+ + Caffeyl aldehyde <=> NADP + Caffeyl alcohol (rxn04425; conditional)
  requires: cinnamyl-alcohol dehydrogenase (EC 1.1.1.195)
S-Adenosyl-L-methionine + Caffeyl alcohol <=> S-Adenosyl-homocysteine + H+ + Coniferol (rxn04429; conditional)
NADP + Coniferol <=> NADPH + H+ + Ferulaldehyde (rxn01887; conditional)
  requires: coniferyl-alcohol dehydrogenase (EC 1.1.1.194) OR cinnamyl-alcohol dehydrogenase (EC 1.1.1.195)
H2O + NAD + Ferulaldehyde <=> NADH + 2 H+ + Ferulate (rxn03970; conditional)
NADPH + O2 + H+ + Ferulate <=> H2O + NADP + 5-Hydroxyferulate (rxn02554; conditional)
S-Adenosyl-L-methionine + 5-Hydroxyferulate <=> S-Adenosyl-homocysteine + H+ + Sinapate (rxn01712; conditional)
UDP-glucose + Sinapate <=> UDP + 1-O-Sinapoyl-beta-D-glucose (rxn01713; conditional)
  requires: sinapate 1-glucosyltransferase (EC 2.4.1.120)
L-Malate + 1-O-Sinapoyl-beta-D-glucose <=> D-Glucose + Sinapoyl malate (rxn02382; conditional)
H2O + Coniferin <=> D-Glucose + Coniferol (rxn01889; conditional)
  requires: coniferin beta-glucosidase (EC 3.2.1.126)
S-Adenosyl-L-methionine + Caffeyl aldehyde <=> S-Adenosyl-homocysteine + H+ + Ferulaldehyde (rxn04428; conditional)
H2O + NADP + Ferulaldehyde <=> NADPH + 2 H+ + Ferulate (rxn03971; conditional)
S-Adenosyl-L-methionine + Isoeugenol <=> S-Adenosyl-homocysteine + H+ + Isomethyleugenol (rxn05007; conditional)
N1,N5,N10-Triferuloyl spermidine => N1,N5,N10-Tricaffeoyl spermidine (rxn15889; conditional)
N1,N5,N10-Triferuloyl spermidine => N1,N5,N10-Tri-(hydroxyferuloyl)-spermidine (rxn15890; conditional)
S-Adenosyl-L-methionine + N1,N5,N10-Tri-(hydroxyferuloyl)-spermidine <=> S-Adenosyl-homocysteine + H+ + N1,N5-Tri-di(hydroxyferuloyl)-N10-sinapoyl-spermidine (rxn15891; conditional)
S-Adenosyl-L-methionine + Eugenol <=> S-Adenosyl-homocysteine + H+ + O-Methyleugenol (rxn24200; gapfilling)
S-Adenosyl-L-methionine + Chavicol <=> S-Adenosyl-homocysteine + H+ + Estragole (rxn24201; gapfilling)
UDP-glucose + Coniferol <=> UDP + H+ + Coniferin (rxn01888; conditional)
D-Glucose + Sinapine <=> Choline + 1-O-Sinapoyl-beta-D-glucose (rxn02207; conditional)
L-Malate + 1-O-Sinapoyl-beta-D-glucose <=> beta-D-Glucose + Sinapoyl malate (rxn15399; conditional)
L-Malate + 1-O-Sinapoyl-beta-D-glucose <=> Sinapoyl malate + alpha-D-Glucose (rxn15400; gapfilling)
UDP-glucose + Sinapyl alcohol <=> UDP + H+ + Syringin (rxn02575; conditional)
H2O + p-Coumaryl alcohol 4-O-glucoside <=> D-Glucose + p-Coumaryl alcohol (rxn02816; conditional)
  requires: coniferin beta-glucosidase (EC 3.2.1.126)
NADPH + H+ + 5-Hydroxyferuloyl-CoA <=> NADP + CoA + 5-Hydroxyconiferaldehyde (rxn04423; conditional)
NADPH + H+ + 5-Hydroxyconiferaldehyde <=> NADP + 5-Hydroxyconiferyl alcohol (rxn04424; conditional)
  requires: cinnamyl-alcohol dehydrogenase (EC 1.1.1.195)
S-Adenosyl-L-methionine + 5-Hydroxyconiferyl alcohol <=> S-Adenosyl-homocysteine + H+ + Sinapyl alcohol (rxn04431; conditional)
NADPH + O2 + H+ + Ferulaldehyde <=> H2O + NADP + 5-Hydroxyconiferaldehyde (rxn04426; conditional)
S-Adenosyl-L-methionine + 5-Hydroxyconiferaldehyde <=> S-Adenosyl-homocysteine + H+ + Sinapaldehyde (rxn04430; conditional)
H2O + NAD + Sinapaldehyde <=> NADH + 2 H+ + Sinapate (rxn05142; conditional)
NADPH + O2 + H+ + Coniferol <=> H2O + NADP + 5-Hydroxyconiferyl alcohol (rxn04427; conditional)
S-Adenosyl-L-methionine + 5-Hydroxyferuloyl-CoA <=> S-Adenosyl-homocysteine + H+ + Sinapoyl-CoA (rxn04432; conditional)
ATP + CoA + 5-Hydroxyferulate <=> PPi + AMP + 5-Hydroxyferuloyl-CoA (rxn04437; conditional)
H2O + NADP + Sinapaldehyde <=> NADPH + 2 H+ + Sinapate (rxn05143; conditional)